Caption: WKYMVm and cancer. Acting on FPRs, WKYMVm reduces the number of MDSCs, upregulates IL-2 and IFN-γ, and promotes NK cell migration and infiltration by activating ERK, thereby inhibiting the growth of melanoma cells. WKYMVm promotes mitosis and proliferation of breast cancer epithelial cells. WKYMVm increases c-Src expression, ROS production, and EGFR phosphorylation, triggers the STAT3 pathway, and promotes lung cancer cell proliferation. Combining with 5-FU and mature DCs, WKYMVm recruits CD8+ T lymphocytes and NK cells into tumors to induce the production of IFN-γ and IL-12, increases the expression levels of FAS and caspase-3, thereby inducing apoptosis and inhibiting metastasis of colon cancer cells. ERK, extracellular signal-regulated kinase; IL-2, interleukin-2; IFN-γ, interferon gamma; MDSCs, myeloid-derived suppressor cells; NK, natural killer; casp3, caspase-3; IL-12, interleukin-12; ROS, radical oxygen species; p, phosphorylation; EGFR, epidermal growth factor receptor; STAT3, signal transducer and activator of transcription 3; 5-FU, 5-fluoro-uracil; FAS, Fas cell surface death receptor; mDCs, mature dendritic cells. ↑, increase; ↓, decrease; , promote; , inhibit.
Paper: Therapeutic potential of WKYMVm in diseases. Huan Ma, et al. Front Pharmacol. 2022;13:986963. PMC9479759, F2
Pathway figure: Therapeutic potential of WKYMVm in diseases
